Many birds with one stone: targeting the (p)ppGpp signaling pathway of bacteria to improve antimicrobial therapy
Many birds with one stone: targeting the (p)ppGpp signaling pathway of bacteria to improve antimicrobial therapy. André A. Pulschen, et al. Biophys Rev. 2021 Dec;13(6):1039-1051. PMC8724317, F1

Chemistry and enzymes involved in (p)ppGpp synthesis and degradation. A Synthesis and degradation of (p)ppGpp. The substrates for synthesis are ATP and GTP or GDP and the reaction is catalyzed by the synthetase domain (SYNTH) of long RSH and SAS enzymes. (p)ppGpp degradation occurs by hydrolysis of the 3′ pyrophosphate regenerating GTP/GDP. This reaction is catalyzed by the hydrolase domain (HD) of long RSH and SAH enzymes. B The RSH (RelA SpoT Homology) superfamily consists of long RSH, SAS (small alarmone synthetase) and SAH (small alarmone hydrolase) enzymes. Long RSHs have both a (p)ppGpp hydrolase domain (HD) and a (p)ppGpp synthetase domain (SYNTH) in their catalytic N-terminal half. In addition, long RSHs have a complex regulatory C-terminal half constituted of four domains: TGS (ThrRs, GTPase, and SpoT); αH (alpha helical); ZFD (zinc finger domain) or CC (conserved cysteine); and RRM (RNA recognition motif) or ACT (aspartokinase, chorismate mutase, and TyrA). SAS and SAH enzymes have a single catalytic domain, (SYNTH) and (HD) respectively
